Compound: X-206
KEGG compound C15847

## Properties
- Formula: C47H82O14
- Exact mass: 870.5705
- Mol weight: 871.1456
- Sequence: 0 Mtk  1 Mte  2 Mak  3 Mte  4 Mtk  5 Mte  6 Mak  7 Mak  8 Mte 9 Mtk  10 Mak  11 Mte  12 Mtk  13 Mtk  14 Mtk  15 Mae  16 Mtk 17 Mtn
- Type: PK
- Organism: Actinomycete strain K99-0413

## Classification
- Lipids > PK  Polyketides > PK09 Polyether antibiotics

## Cross-references
- PubChem: 47205167
- ChEBI: 80126
- NIKKAJI: J39.489K
